Reaction: Oligosaccharide-With-4-deoxy-D-gluc (MNXM588468) = HEPARIN (MNXM727243)
Not balanced or not checked.

The same reaction in each source database:
- ModelSEED: HEPARIN = Oligosaccharide-With-4-deoxy-D-gluc

Names: heparin eliminase; 4.2.2.7-RXN.c; heparin lyase; heparinase
EC numbers: 4.2.2.7 (heparin lyase)
Source identifiers: ModelSEED rxn18954
MetaNetX MNXR175220
